SynGO synapse annotation of Eif4g3
GO-CAM causal activity model. Organism: Mus musculus.
Rationale: The protein co-purifies with post-synaptic densities in a purification scheme starting from juvenile mouse hippocampus, and is identified by mass spectrometry. - The protein is listed in Sup.Table S12 tab "other fractions". 19/09/2018 Pim - Protein mentioned on row 1174 of Suppl.Table.12. Experimental description: "juvenile mouse hippocampus"

Annotated activities:
1. activity of Eif4g3 [cell fractionation, mass spectrometry: PMID 25211037]
   occurs in: synapse (part of hippocampal formation) [PMID 25211037]

Gene products: Eif4g3